10-(alpha-diethylaminopropionyl)phenothiazine
Homo sapiens, Comparative Toxicogenomics Database, MeSH C013759

10-(alpha-diethylaminopropionyl)phenothiazine results in decreased expression of mRNA:
- HAMP (PMID 25633564)

Effects on cell and tissue processes:
- 10-(alpha-diethylaminopropionyl)phenothiazine results in increased positive regulation of cell death, in Hepatocytes, Cell Line, Tumor (PMID 25633564)
